Pathway figure: Functional Role of Sphingosine Kinase 2
Paper: The Functional Role of Sphingosine Kinase 2. Rocio Diaz Escarcega, et al. Front Mol Biosci. 2021;8:683767. PMC8160245, F1
Automatic matches of the figure's words to Homo sapiens gene names (unchecked): SPHK2, SPHK1

Caption: Metabolic pathway of sphingolipids. Ceramide can be generated through three mechanisms: de novo synthesis from serine and palmitoyl-CoA, the salvage pathway from sphingosine, and sphingomyelin hydrolysis. Ceramide can be also phosphorylated by ceramide kinase to form ceramide-1-phosphate, which can be dephosphorylated by phosphatases to form ceramide (not shown). Ceramide can be transformed into sphingosine that, in turn, can be phosphorylated by SPHK1 and SPHK2 to form S1P. S1P can be dephosphorylated into sphingosine or degraded by S1P lyase, resulting in the production of hexadecenal and phosphoethanolamine. Finally, sphingosine can be transformed to sphingadiene by the fatty acid desaturase 3 (not shown).
